# Uncharacterized protein YcbJ (ycbJ, b0919, UniProt P0AB03)

Organism: Escherichia coli K-12 MG1655
General function: transferase activity, transferring phosphorus-containing groups

## Gene Ontology
Function: transferase activity, transferring phosphorus-containing groups